Pentose phosphate pathway in Roseobacter denitrificans (strain ATCC 33942 / OCh 114) (Erythrobacter sp. (strain OCh 114)) (Roseobacter denitrificans)

Class: Carbohydrate degradation

Sub-pathway: D-ribose 5-phosphate from D-ribulose 5-phosphate (non-oxidative stage)
Step 1 of 1: Ribose-5-phosphate isomerase A, gene rpiA (RD1_1918), UniProt Q168R5, EC 5.3.1.6
  aldehydo-D-ribose 5-phosphate = D-ribulose 5-phosphate [RHEA:14657]
  Function: Catalyzes the reversible conversion of ribose-5-phosphate to ribulose 5-phosphate.
  Evidence for the pathway: by sequence model

Sub-pathway: D-glyceraldehyde 3-phosphate and beta-D-fructose 6-phosphate from D-ribose 5-phosphate and D-xylulose 5-phosphate (non-oxidative stage)
Step 2 of 3: Transaldolase, gene tal (RD1_2080), UniProt Q168B1, EC 2.2.1.2
  D-sedoheptulose 7-phosphate + D-glyceraldehyde 3-phosphate = D-erythrose 4-phosphate + beta-D-fructose 6-phosphate [RHEA:17053]
  Location: Cytoplasm
  Evidence for the pathway: by sequence model
